# EIF2AK2 (eukaryotic translation initiation factor 2 alpha kinase 2)

Organism: Homo sapiens
Source: PhosphoSitePlus kinase-substrate dataset
Notation: residue and position, then seven residues on each side, with modifiable residues in lower case

Substrates (8):
- KDM4C (lysine demethylase 4C): S918 MFDDGsFsRDTFPED (in vivo)
- CDK1 (cyclin dependent kinase 1): Y4 ____MEDytkIEkIG in Pkinase (in vivo and in vitro)
- TRIM28 (tripartite motif containing 28): S473 sGVkRsRsGEGEVsG (in vivo)
- EIF2S1 (eukaryotic translation initiation factor 2 subunit alpha): S49 IEGMILLsELsRRRI in S1 (in vitro); S52 MILLsELsRRRIRsI in S1 (in vivo and in vitro)
- TP53 (tumor protein p53): S392 FktEGPDsD______ (in vivo and in vitro)
- EIF2AK2 (eukaryotic translation initiation factor 2 alpha kinase 2): S242 NQRKAKRsLAPRFDL (in vivo and in vitro); S83 NkEKkAVsPLLLttt (in vitro); T451 kRtRSKGtLRyMsPE in Pkinase (in vivo and in vitro); Y293 HRIDGKTyVIKRVkY in Pkinase (in vivo and in vitro); T446 LkNDGkRtRSKGtLR in Pkinase (in vivo and in vitro); S6 __MAGDLsAGFFMEE (in vivo); Y162 QLAAkLAyLQILSEE in dsrm (in vivo and in vitro); T255 DLPDMkEtKytVDKR (in vivo and in vitro); T89 VsPLLLtttNssEGL (in vitro); T88 AVsPLLLtttNssEG (in vitro); T90 sPLLLtttNssEGLs (in vitro); Y101 EGLsMGNyIGLINRI in dsrm (in vivo and in vitro); T258 DMkEtKytVDKRFGM (in vivo and in vitro)
- MAPT (microtubule associated protein tau): S262 NVKskIGstENLkHQ in Tubulin-binding (in vivo); S356 rVQskIGsLDNItHV in Tubulin-binding (in vivo)
- PPP2R5A (protein phosphatase 2 regulatory subunit B'alpha): S28 VDGFTRKsVRKAQRQ (in vivo and in vitro)
